Organism: Drosophila melanogaster (Fruit fly)

Sub-pathway: AMP from 3',5'-cyclic AMP
Step 1 of 1: High affinity cAMP-specific and IBMX-insensitive 3',5'-cyclic phosphodiesterase 8, gene Pde8, UniProt Q6NNF2, EC 3.1.4.53
  3',5'-cyclic AMP + H2O = AMP + H(+) [RHEA:25277]
  Cofactors: a divalent metal cation
  Evidence for the pathway: by similarity
Step 1 of 1: 3',5'-cyclic-AMP phosphodiesterase, isoform I, gene dnc, UniProt Q9W4T4, EC 3.1.4.53
  3',5'-cyclic AMP + H2O = AMP + H(+) [RHEA:25277] PMID:1660926
  Cofactors: a divalent metal cation
  Function: Hydrolyzes the second messenger cAMP, which is a key regulator of many important physiological processes (By similarity). Vital for female fertility. Required for learning/memory.
Step 1 of 1: 3',5'-cyclic-AMP phosphodiesterase, gene dnc, UniProt P12252, EC 3.1.4.53
  3',5'-cyclic AMP + H2O => AMP + H(+) [RHEA:25277] PMID:1660926
  Cofactors: a divalent metal cation
  Evidence for the pathway: by similarity
Step 1 of 1: 3',5'-cyclic-AMP phosphodiesterase, isoforms N/G, gene dnc, UniProt Q9W4S9, EC 3.1.4.53
  3',5'-cyclic AMP + H2O = AMP + H(+) [RHEA:25277]
  Cofactors: a divalent metal cation
Step 1 of 1: 3',5'-cyclic-AMP phosphodiesterase, isoform F, gene dnc, UniProt Q8IRU4, EC 3.1.4.53
  3',5'-cyclic AMP + H2O = AMP + H(+) [RHEA:25277]
  Cofactors: a divalent metal cation
  Function: Hydrolyzes the second messenger cAMP, which is a key regulator of many important physiological processes (By similarity). Vital for female fertility. Required for learning/memory (By similarity).

Pathway: 3',5'-cyclic AMP degradation (purine metabolism) in Drosophila melanogaster (Fruit fly).
